EC 3.4.11.4: tripeptide aminopeptidase (BRENDA) (part 2 of 2)

kcat/KM:
- 104 mM-1 s-1 for L-Met-7-amido-4-methylcoumarin (pH 8.0, 37°C); Escherichia coli [Bhosale 2010]
- 112 mM-1 s-1 for L-Leu-7-amido-4-methylcoumarin (pH 8.0, 37°C); Escherichia coli [Bhosale 2010]
- 23 mM-1 s-1 for L-Asp-7-amido-4-methylcoumarin (pH 8.0, 37°C); Escherichia coli [Bhosale 2010]
- 41 mM-1 s-1 for L-Ala-L-Ala-L-Phe-7-amido-4-methylcoumarin (pH 8.0, 37°C); Escherichia coli [Bhosale 2010]
- 71 mM-1 s-1 for Gly-7-amido-4-methylcoumarin (pH 8.0, 37°C); Escherichia coli [Bhosale 2010]
- 89 mM-1 s-1 for L-Lys-4-nitroanilide (pH 8.0, 37°C); Escherichia coli [Bhosale 2010]

Specific activity:
- 0.0567 per mg per min; Lactobacillus helveticus [Savijoki 2000]
- 1.7 µmol/min/mg (value about, substrate L-Ala-L-Ala-L-Phe-7-amido-4-methylcoumarin); Escherichia coli [Bhosale 2010]
- 1.7 µmol/min/mg (value about, substrate L-Gln-7-amido-4-methylcoumarin); Escherichia coli [Bhosale 2010]
- 1.7 µmol/min/mg (value about, substrate L-Thr-7-amido-4-methylcoumarin); Escherichia coli [Bhosale 2010]
- 1.7 µmol/min/mg (value about, substrate L-Trp-7-amido-4-methylcoumarin); Escherichia coli [Bhosale 2010]
- 1022 µmol/min/mg; Bacillus subtilis [Park 1999]
- 1041 µmol/min/mg; Pediococcus pentosaceus [Simitsopoulou 1997]
- 16.7 µmol/min/mg (value about, substrate L-Asp-7-amido-4-methylcoumarin); Escherichia coli [Bhosale 2010]
- 2.5 µmol/min/mg (value about, substrate L-Tyr-7-amido-4-methylcoumarin); Escherichia coli [Bhosale 2010]
- 22.9 µmol/min/mg; Cavia porcellus [Morgan 1985]
- 25 µmol/min/mg (value about, substrate L-Met-7-amido-4-methylcoumarin); Escherichia coli [Bhosale 2010]
- 26.4 µmol/min/mg; Escherichia coli [Hermsdorf 1978]
- 3.3 µmol/min/mg (value about, substrate L-Pro-7-amido-4-methylcoumarin); Escherichia coli [Bhosale 2010]
- 31.7 µmol/min/mg (value about, substrate L-Lys-4-nitroanilide); Escherichia coli [Bhosale 2010]
- 35 µmol/min/mg (value about, substrate L-Leu-7-amido-4-methylcoumarin); Escherichia coli [Bhosale 2010]
- 380 µmol/min/mg; Oryctolagus cuniculus [Doumeng 1979]
- 59.5 µmol/min/mg; Bos taurus [Hiraoka 1993]
- 73.5 µmol/min/mg; Rattus norvegicus [Sachs 1982]
- 8.3 µmol/min/mg (value about, substrate Gly-7-amido-4-methylcoumarin); Escherichia coli [Bhosale 2010]

Localisation:
- brush border; Cavia porcellus, Rattus norvegicus [Wells 1979]
- cytoplasm; Rattus norvegicus, Saccharomyces cerevisiae, Cavia porcellus, Oryctolagus cuniculus, Geobacillus stearothermophilus, Pediococcus pentosaceus [Frick 1985, Sachs 1982, Parker 1980, Wells 1979, Doumeng 1979, Balerna 1974, Simitsopoulou 1997]
- cytosol; Mus musculus, Homo sapiens, Oryctolagus cuniculus [Naujokat 2007, Hong 2007, Bhutani 2007, Basler 2007, Firat 2007, Huai 2008]
- lysosome; Homo sapiens [Walus 2005]
- membrane (inner cytoplasmic membrane); Mus musculus [Naujokat 2007]
- nucleus (subsequent relocalization into the nucleus following gamma-irradiation); Mus musculus [Hong 2007]

Source tissue:
- 3T3-L1 cell; Mus musculus [McKay 2007]
- adipose tissue; Caenorhabditis elegans [McKay 2007]
- adipose tissue (mesenteric and gonadal white adipose tissue and brown adipose tissue); Mus musculus [McKay 2007]
- BMC-2 cell; Homo sapiens [Basler 2007]
- brain; Rattus norvegicus, Macaca fuscata, Mus musculus [Sachs 1982, Hayashi 1980, McKay 2007]
- cerebral cortex; Homo sapiens [Lees 1990]
- dental follicle; Bos taurus [Hiraoka 1993]
- EL-4 cell; Mus musculus [Naujokat 2007, Hong 2007]
- enterocyte (jejenum); Cavia porcellus, Rattus norvegicus [Wells 1979]
- erythrocyte; Homo sapiens [Levengood 2008]
- fibroblast; Mus musculus [Huai 2008]
- HEK-293 cell; Homo sapiens [Lindas 2007]
- HeLa cell; Homo sapiens [Hong 2007]
- kidney; Rattus norvegicus, Sus scrofa, Homo sapiens [Frick 1985, Chenoweth 1973a, Chenoweth 1973b, Mantle 1991]
- liver (tritosomes); Rattus norvegicus [Watanabe 1992]
- lymphoma cell; Mus musculus, Homo sapiens [Naujokat 2007, Hong 2007]
- muscle; Oryctolagus cuniculus [Bhutani 2007]
- sciatic nerve; Rattus norvegicus [Chikuma 2007]
- skeletal muscle; Mus musculus [McKay 2007]
- small intestine mucosa; Cavia porcellus, Oryctolagus cuniculus [Morgan 1986, Morgan 1985, Doumeng 1979]
- T-lymphocyte; Mus musculus [Huai 2008]

Post-translational modification:
- no modification (no glycoprotein); Cavia porcellus [Morgan 1985]
- side-chain modification (glycoprotein); Oryctolagus cuniculus [Doumeng 1979]

Variants:
- C25S (mutant enzyme shows no loss or decrease of enzymatic activity); Bacillus subtilis [Cha 2000]
- D276A (kcat/KM is 21% of wild-type value); Homo sapiens [Walus 2005]
- D327A (kcat/KM is 6% of wild-type value); Homo sapiens [Walus 2005]
- D360A (kcat/KM is 3% of wild-type value); Homo sapiens [Walus 2005]
- DELTA1-119 (inactive mutant enzyme); Bacillus subtilis [Cha 2000]
- DELTA1-159 (inactive mutant enzyme); Bacillus subtilis [Cha 2000]
- DELTA1-208 (inactive mutant enzyme); Bacillus subtilis [Cha 2000]
- DELTA1-66 (mutant enzyme requires a concentration of Zn2+ ion at least ten-fold higher to reach maximal activity without significantly affecting kinetic parameters such as Km and Vmax compared to the full length tripeptidase); Bacillus subtilis [Cha 2000]
- DELTA211-410 (inactive mutant enzyme); Bacillus subtilis [Cha 2000]
- DELTA271-410 (inactive mutant enzyme); Bacillus subtilis [Cha 2000]
- DELTA291-410 (inactive mutant enzyme); Bacillus subtilis [Cha 2000]
- DELTA361-410 (inactive mutant enzyme); Bacillus subtilis [Cha 2000]
- E205A (inactive); Porphyromonas gingivalis [Xu 2008]
- E205Q (inactive); Porphyromonas gingivalis [Xu 2008]
- E272A (kcat/KM is 3% of wild-type value); Homo sapiens [Walus 2005]
- E636A (reduced activity); Porphyromonas gingivalis [Xu 2008]
- S475L (kcat/KM is 0.4% of wild-type value); Homo sapiens [Walus 2005]
- S603A (inactive); Porphyromonas gingivalis [Ito 2006]

Subunits:
- x * 142000, the 142000 Da enzyme form differs from the 153000 Da enzyme mainly by a truncation at the C-terminal end, SDS-PAGE; Arabidopsis thaliana [Book 2005]
- x * 153000, the 142000 Da enzyme form differs from the 153000 Da enzyme mainly by a truncation at the C-terminal end, SDS-PAGE; Arabidopsis thaliana [Book 2005]
- dimer (2 * 45000, SDS-PAGE); Pediococcus pentosaceus [Simitsopoulou 1997]
- dimer (2 * 47500, SDS-PAGE); Geobacillus stearothermophilus [Balerna 1974]
- dimer (2 * 80900, tripeptidase-2, sedimentation equilibrium centrifugation in 6 M guanidium chloride + mercaptoethanol); Sus scrofa [Chenoweth 1973b]
- hexamer; Escherichia coli [Bhosale 2010]
- homodimer (2 * 77000, SDS-PAGE); Porphyromonas gingivalis [Ito 2006]
- homooligomer (40 * 140000); Mus musculus [Firat 2007]
- homooligomer (the active enzyme is a self-compartmentalizing oligomeric complex with a central cavity and a mass of about 6 MDa, composed of identical subunits with a molecular mass of 138 kDa); Homo sapiens [Endert 2008]
- homooligomer (x * 138000); Mus musculus [Naujokat 2007]
- monomer (1 * 51400, SDS-PAGE); Bacillus subtilis [Park 1999]
- monomer (1 * 57000, SDS-PAGE); Oryctolagus cuniculus [Doumeng 1979]
- monomer (1 * 65000-80000, SDS-PAGE with reducing agents); Cavia porcellus [Morgan 1985]
- tetramer (4 * 58000, SDS-PAGE); Bos taurus [Hiraoka 1993]
- trimer (3 * 47000, SDS-PAGE); Lactobacillus helveticus [Savijoki 2000]

Molecular weight:
- 100000 Da (gel filtration); Pediococcus pentosaceus, Homo sapiens [Simitsopoulou 1997, Lees 1990]
- 108000 Da (gel filtration); Geobacillus stearothermophilus [Balerna 1974]
- 137200 Da (tripeptidase-2, sedimentation equilibrium centrifugation); Sus scrofa [Chenoweth 1973b]
- 138000 Da (x * 138000); Mus musculus [Naujokat 2007]
- 140000 Da (40 * 140000); Mus musculus [Firat 2007]
- 142000 Da (x * 142000, the 142000 Da enzyme form differs from the 153000 Da enzyme mainly by a truncation at the C-terminal end, SDS-PAGE); Arabidopsis thaliana [Book 2005]
- 145000 Da (gel filtration); Porphyromonas gingivalis [Ito 2006]
- 150000 Da (gel filtration); Lactobacillus helveticus [Savijoki 2000]
- 153000 Da (x * 153000, the 142000 Da enzyme form differs from the 153000 Da enzyme mainly by a truncation at the C-terminal end, SDS-PAGE); Arabidopsis thaliana [Book 2005]
- 154000 Da (SDS-PAGE); Porphyromonas gingivalis [Ito 2006]
- 230000 Da (gel filtration); Bos taurus [Hiraoka 1993]
- 275000 Da (SDS-PAGE); Escherichia coli [Bhosale 2010]
- 45000 Da (2 * 45000, SDS-PAGE); Pediococcus pentosaceus [Simitsopoulou 1997]
- 47000 Da (3 * 47000, SDS-PAGE); Lactobacillus helveticus [Savijoki 2000]
- 47500 Da (2 * 47500, SDS-PAGE); Geobacillus stearothermophilus [Balerna 1974]
- 50000-57000 Da (ultracentrifugation, SDS-PAGE); Oryctolagus cuniculus [Doumeng 1979]
- 51400 Da (gel filtration); Bacillus subtilis [Park 1999]
- 55000 Da (gel filtration); Latilactobacillus sakei [Sanz 1998]
- 57000 Da (1 * 57000, SDS-PAGE); Oryctolagus cuniculus [Doumeng 1979]
- 58000 Da (4 * 58000, SDS-PAGE); Bos taurus [Hiraoka 1993]
- 65000 Da (gel filtration); Macaca fuscata [Hayashi 1980]
- 68000 Da (gel filtration); Cavia porcellus [Morgan 1985]
- 71000 Da (peptidase-1, sedimentation equilibrium centrifugation); Sus scrofa [Chenoweth 1973b]
- 77000 Da (2 * 77000, SDS-PAGE); Porphyromonas gingivalis [Ito 2006]
- 79390 Da (calculated from amino acid sequence); Porphyromonas gingivalis [Xu 2008]
- 80000 Da (gel filtration); Escherichia coli [Hermsdorf 1978]
- 80900 Da (2 * 80900, tripeptidase-2, sedimentation equilibrium centrifugation in 6 M guanidium chloride + mercaptoethanol); Sus scrofa [Chenoweth 1973b]

pH optimum:
- 4.4 (and pH 7.6); Rattus norvegicus [Watanabe 1992]
- 7; Cavia porcellus, Rattus norvegicus, Pediococcus pentosaceus, Latilactobacillus sakei [Wells 1979, Simitsopoulou 1997, Sanz 1998]
- 7 (substrate Gly-Leu-Tyr); Geobacillus stearothermophilus [Balerna 1974]
- 7.2; Serratia marcescens, Porphyromonas gingivalis [Ito 2006]
- 7.5; Macaca fuscata, Bacillus subtilis, Homo sapiens, Lactobacillus helveticus [Hayashi 1980, Park 1999, Mantle 1991, Savijoki 2000]
- 7.6; Cavia porcellus [Morgan 1985]
- 7.6 (and pH 4.4); Rattus norvegicus [Watanabe 1992]
- 7.7 (in presence of 2 mM dithiothreitol); Homo sapiens [Lees 1990]
- 7.8-8; Sus scrofa [Chenoweth 1973a]
- 8; Bos taurus [Hiraoka 1993]
- 8 (assay at); Escherichia coli [Bhosale 2010]

pH range:
- 5.5-7.2 (more than 50% activity); Saccharomyces cerevisiae [Parker 1980]
- 6-7.8; Rattus norvegicus [Chikuma 2007]
- 6.8-10 (more than 50% activity); Escherichia coli [Hermsdorf 1978]
- 9 (no activity above); Sus scrofa [Chenoweth 1973a]

Temperature optimum:
- 30 °C (assay at); Cavia porcellus [Morgan 1986, Morgan 1985]
- 37 °C (assay at); Escherichia coli [Bhosale 2010]
- 40 °C; Latilactobacillus sakei [Sanz 1998]
- 42 °C; Serratia marcescens, Porphyromonas gingivalis [Ito 2006]
- 50 °C; Pediococcus pentosaceus [Simitsopoulou 1997]
- 60 °C; Bacillus subtilis [Park 1999]

Thermal stability:
- 37 °C (slow inactivation above); Macaca fuscata [Hayashi 1980]
- 45 °C (15 min, 55% loss of activity); Lactobacillus helveticus [Savijoki 2000]
- 55 °C (melting temperature); Escherichia coli [Bhosale 2010]
- 60-70 °C (inactivation above); Geobacillus stearothermophilus [Balerna 1974]

Stability:
- bovine serum albumin stabilizes; Cavia porcellus [Morgan 1985]
- denaturation by guanidine hydrochloride at room temperature. Zn2+ makes the enzyme become much more refractory to the denaturing effect of guanidine hydrochloride than Co2+; Bacillus subtilis [Cha 2000]
- very unstable during purification; Cavia porcellus [Morgan 1985]

Storage:
- -20°C, 0.01 M potassium phosphate buffer, pH 7.0; Macaca fuscata [Hayashi 1980]
- -20°C, 100 mM potassium phosphate buffer, pH 7.6, 0.05 M dithiothreitol, 50% glycerol; Rattus norvegicus [Sachs 1982]
- -20°C, bovine serum albumin, 5 mg/ml, 6 months; Cavia porcellus [Morgan 1985]

Crystal structure:
- hanging drop vapour diffusion method with 100 mM Ches (pH 9.0), 1.1 M potassium/sodium tartrate, 200 mM lithium sulfate; Porphyromonas gingivalis [Xu 2008]
- hanging-drop vapour diffusion method at 20°C. Crystallization of aminotripeptidase and a derivative carrying a C-terminal His tag. Native peptidase diffracts to 2.9 A, His-tag peptidase T diffracts to 2.6 A, the selenomethionine derivative of the enzyme does not yield good crystals. His-tag derivatives not only facilitates protein purification but can also result in crystals of improved quality; Salmonella enterica subsp. enterica serovar Typhimurium [Hakansson 2000]
- selenomethionine His-tagged peptidase T, determination of structure by multiple wavelength anomalous dispersion methodology and refined to 2.4 A resolution; Salmonella enterica subsp. enterica serovar Typhimurium [Hakansson 2002]

Cloning:
- expressed in COS-7 cells; Mus musculus [Firat 2007]
- expressed in Escherichia coli M15 cells; Porphyromonas gingivalis [Xu 2008]
- expressed in Escherichia coli strain M15; Porphyromonas gingivalis [Ito 2006]
- expressed in HEK-293 cells; Homo sapiens [Basler 2007]
- expression in CHO cells; Homo sapiens [Walus 2005]
- expression in Escherichia coli; Bacillus subtilis [Cha 2000]
- overexpression in Escherichia coli; Escherichia coli [Bhosale 2010]

Purification:
- 3 forms; Sus scrofa [Chenoweth 1973a]
- ammonium precipitation and Q-Sepharose column; Escherichia coli [Bhosale 2010]
- DE-52 column chromatography and Resource Q column chromatography; Oryctolagus cuniculus [Bhutani 2007]
- DEAE-Toyopearl column chromatography and Toyopearl HW65C column chromatography; Porphyromonas gingivalis [Xu 2008]
- partial; Saccharomyces cerevisiae, Escherichia coli, Rattus norvegicus [Parker 1980, Hermsdorf 1978, Watanabe 1992]
- peptidases a and b; Cavia porcellus [Morgan 1985]
- Superose 6 gel filtration; Mus musculus [Firat 2007]
- Toyopearl HW65C column chromatography and DEAE-Toyopearl column chromatography; Porphyromonas gingivalis [Ito 2006]

Names used:
- aminotripeptidase; Salmonella enterica subsp. enterica serovar Typhimurium [Hakansson 2000]
- arginyl tri-peptidase (part of the bifunctional leukotriene A4 hydrolase); Homo sapiens [Tholander 2007]
- EC 3.4.14.10 (formerly); Mus musculus, Rattus norvegicus [Naujokat 2007, Chikuma 2007]
- PepB; Escherichia coli [Kazakov 2008, Bhosale 2010]
- PepT; Bacillus subtilis [Cha 2000]
- peptidase B; Escherichia coli [Kazakov 2008, Bhosale 2010]
- peptidase T; Salmonella enterica subsp. enterica serovar Typhimurium [Hakansson 2000]
- prolyl tripeptidyl aminopeptidase; Serratia marcescens, Porphyromonas gingivalis [Ito 2006, Xu 2008]
- PTP; Serratia marcescens, Porphyromonas gingivalis [Ito 2006]
- PTP39; Porphyromonas gingivalis [Xu 2008]
- TPP I; Homo sapiens [Walus 2005]
- TPP II; Homo sapiens [Endert 2008, Lindas 2007]
- TPPII; Mus musculus, Homo sapiens, Oryctolagus cuniculus, Caenorhabditis elegans, Rattus norvegicus [Naujokat 2007, Hong 2007, Bhutani 2007, McKay 2007, Basler 2007, Firat 2007, Chikuma 2007, Huai 2008]
- TPPII (oligomeric); Arabidopsis thaliana [Book 2005]
- tripeptidyl exopeptidase II; Homo sapiens [Levengood 2008]
- tripeptidyl peptidase II; Mus musculus, Oryctolagus cuniculus, Caenorhabditis elegans, Homo sapiens, Rattus norvegicus [Naujokat 2007, Bhutani 2007, McKay 2007, Basler 2007, Endert 2008, Firat 2007, Chikuma 2007, Huai 2008]
- tripeptidyl peptidase II (oligomeric); Arabidopsis thaliana [Book 2005]
- tripeptidyl-peptidase I; Homo sapiens [Walus 2005]
- tripeptidyl-peptidase II; Mus musculus, Homo sapiens [Hong 2007, Lindas 2007]

References:
[Morgan 1986] Morgan, J.G.; Donlon, J. Kinetics of inhibition of guinea-pig intestinal aminotripeptidases (1986), Biochem. Soc. Trans., 14, 458-459.
[Morgan 1985] Morgan, J.G.; Donlan, J. Purification and characterization of two aminopeptidases from guinea-pig small-intestinal mucosa. Cavian intestinal tripeptide hydrolases (1985), Eur. J. Biochem., 146, 429-435.
[Frick 1985] Frick, L.; Wolfenden, R. Mechanistic implications of the inhibition of peptidases by amino aldehydes and bestatin (1985), Biochim. Biophys. Acta, 829, 311-318.
[Sachs 1982] Sachs, L.; Marks, N. A highly specific aminotripeptidase of rat brain cytosol. Substrate specificity and effects of inhibitors (1982), Biochim. Biophys. Acta, 706, 229-238.
[Parker 1980] Parker, D.D.; Naider, F.; Becker, J.M. Separation of peptide transport and hydrolysis in trimethionine uptake by Saccharomyces cerevisiae (1980), J. Bacteriol., 143, 1066-1069.
[Hayashi 1980] Hayashi, M.; Oshima, K. Isolation and characterization of aminotripeptidase from monkey brain (1980), J. Biochem., 87, 1403-1411.
[Wells 1979] Wells, G.P.; Nicholson, J.A.; Peters, T.J. Subcellular localisation of di- and tripeptidases in guinea pig and rat enterocytes (1979), Biochim. Biophys. Acta, 569, 82-88.
[Doumeng 1979] Doumeng, C.; Maroux, S. Aminotripeptidase, a cytosol enzyme from rabbit intestinal mucosa (1979), Biochem. J., 177, 801-808.
[Hermsdorf 1978] Hermsdorf, C.L. Tripeptide-specific aminopeptidase from Escherichia coli AJ005 (1978), Biochemistry, 17, 3370-3376.
[Balerna 1974] Balerna, M.; Zuber, H. Thermophilic aminopeptidase from Bacillus stearothermophilus. IV (1974), Int. J. Pept. Protein Res., 6, 499-514.
[Chenoweth 1973a] Chenoweth, D.; Mitchel, R.E.J.; Smith, E.L. Aminotripeptidase of swine kidney. I. Isolation and characterization of three different forms; utility of the enzyme in sequence work (1973), J. Biol. Chem., 248, 1672-1683.
[Chenoweth 1973b] Chenoweth, D.; Brown, D.M.; Valenzuela, A.; Smith, E.L. Aminotripeptidase of swine kidney. II. Amino acid composition and molecular weight (1973), J. Biol. Chem., 248, 1684-1686.
[Simitsopoulou 1997] Simitsopoulou, M.; Vafopoulou, A.; Choli-Papadopoulou, T.; Alichanidis, E. Purification and partial characterization of a tripeptidase from Pediococcus pentosaceus K9.2 (1997), Appl. Environ. Microbiol., 63, 4872-4876.
[Hiraoka 1993] Hiraoka, B.Y.; Harada, M. Purification and characterization of tripeptide aminopeptidase from bovine dental follicles (1993), Mol. Cell. Biochem., 129, 87-92.
[Lees 1990] Lees, T.; Lauffart, B.; McDermott, J.; Gibson, A.; Mantle, D. Purification and characterization of tripeptidyl-aminopeptidase from human cerebral cortex (1990), Biochem. Soc. Trans., 18, 667.
[Watanabe 1992] Watanabe, Y.; Kumargai, Y.; Fujimoto, Y. Acidic tripeptidyl aminopeptidase in rat liver tritosomes: partial purification and determination of its primary substrate specificity (1992), Biochem. Int., 27, 869-877.
[Park 1999] Park, Y.S.; Cha, M.H.; Yong, W.M.; Kim, H.J.; Chung, I.Y.; Lee, Y.S. The purification and characterization of Bacillus subtilis tripeptidase (pepT) (1999), J. Biochem. Mol. Biol., 32, 239-246.
[Mantle 1991] Mantle, D. Characterization of dipeptidyl and tripeptidyl aminopeptidases in human kidney soluble fraction (1991), Clin. Chim. Acta, 196, 135-142.
[Sanz 1998] Sanz, Y.; Mulholland, F.; Toldra, F. Purification and Characterization of a Tripeptidase from Lactobacillus sake (1998), J. Agric. Food Chem., 46, 349-353.
[Hakansson 2000] Hakansson, K.; Broder, D.; Wang, A.H.; Miller, C.G. Crystallization of peptidase T from Salmonella typhimurium (2000), Acta Crystallogr. Sect. D, 56, 924-926.
[Savijoki 2000] Savijoki, K.; Palva, A. Purification and molecular characterization of a tripeptidase (PepT) from Lactobacillus helveticus (2000), Appl. Environ. Microbiol., 66, 794-800.
[Hakansson 2002] Hakansson, K.; Miller, C.G. Structure of peptidase T from Salmonella typhimurium (2002), Eur. J. Biochem., 269, 443-450.
[Cha 2000] Cha, M.H.; Yong, W.M.; Lee, S.M.; Lee, Y.S.; Chung, I.Y. The biochemical and molecular characterization of recombinant Bacillus subtilis tripeptidase (PepT) as a zinc-dependent metalloenzyme (2000), Mol. Cells, 10, 423-431.
[Walus 2005] Walus, M.; Kida, E.; Wisniewski, K.E.; Golabek, A.A. Ser475, Glu272, Asp276, Asp327, and Asp360 are involved in catalytic activity of human tripeptidyl-peptidase I (2005), FEBS Lett., 579, 1383-1388.
[Book 2005] Book, A.J.; Yang, P.; Scalf, M.; Smith, L.M.; Vierstra, R.D. Tripeptidyl peptidase II. An oligomeric protease complex from Arabidopsis (2005), Plant Physiol., 138, 1046-1057.
[Naujokat 2007] Naujokat, C.; Fuchs, D.; Berges, C. Adaptive modification and flexibility of the proteasome system in response to proteasome inhibition (2007), Biochim. Biophys. Acta, 1773, 1389-1397.
[Levengood 2008] Levengood, M.R.; van der Donk, W.A. Use of lantibiotic synthetases for the preparation of bioactive constrained peptides (2008), Bioorg. Med. Chem. Lett., 18, 3025-3028.
[Hong 2007] Hong, X.; Lei, L.; Kuenert, B.; Naredla, R.; Applequist, S.E.; Grandien, A.; Glas, R. Tripeptidyl-peptidase II controls DNA damage responses and in vivo gamma-irradiation resistance of tumors (2007), Cancer Res., 67, 7165-7174.
[Bhutani 2007] Bhutani, N.; Venkatraman, P.; Goldberg, A.L. Puromycin-sensitive aminopeptidase is the major peptidase responsible for digesting polyglutamine sequences released by proteasomes during protein degradation (2007), EMBO J., 26, 1385-1396.
[McKay 2007] McKay, R.M.; McKay, J.P.; Suh, J.M.; Avery, L.; Graff, J.M. Tripeptidyl peptidase II promotes fat formation in a conserved fashion (2007), EMBO Rep., 8, 1183-1189.
[Basler 2007] Basler, M.; Groettrup, M. No essential role for tripeptidyl peptidase II for the processing of LCMV-derived T cell epitopes (2007), Eur. J. Immunol., 37, 896-904.
[Endert 2008] Endert, P. Role of tripeptidyl peptidase II in MHC class I antigen processing - the end of controversies? (2008), Eur. J. Immunol., 38, 609-613.
[Lindas 2007] Lindas, A.C.; Tomkinson, B. Characterization of the promoter of the gene encoding human tripeptidyl-peptidase II and identification of upstream silencer elements (2007), Gene, 393, 62-69.
[Firat 2007] Firat, E.; Huai, J.; Saveanu, L.; Gaedicke, S.; Aichele, P.; Eichmann, K.; van Endert, P.; Niedermann, G. Analysis of direct and cross-presentation of antigens in TPPII knockout mice (2007), J. Immunol., 179, 8137-8145.
[Ito 2006] Ito, K.; Nakajima, Y.; Xu, Y.; Yamada, N.; Onohara, Y.; Ito, T.; Matsubara, F.; Kabashima, T.; Nakayama, K.; Yoshimoto, T. Crystal structure and mechanism of tripeptidyl activity of prolyl tripeptidyl aminopeptidase from Porphyromonas gingivalis (2006), J. Mol. Biol., 362, 228-240.
[Xu 2008] Xu, Y.; Nakajima, Y.; Ito, K.; Zheng, H.; Oyama, H.; Heiser, U.; Hoffmann, T.; Gaertner, U.T.; Demuth, H.U.; Yoshimoto, T. Novel inhibitor for prolyl tripeptidyl aminopeptidase from Porphyromonas gingivalis and details of substrate-recognition mechanism (2008), J. Mol. Biol., 375, 708-719.
[Chikuma 2007] Chikuma, T.; Shimizu, M.; Tsuchiya, Y.; Kato, T.; Hojo, H. Axonal transports of tripeptidyl peptidase II in rat sciatic nerves (2007), Neurochem. Int., 50, 236-242.
[Huai 2008] Huai, J.; Firat, E.; Nil, A.; Million, D.; Gaedicke, S.; Kanzler, B.; Freudenberg, M.; van Endert, P.; Kohler, G.; Pahl, H.L.; Aichele, P.; Eichmann, K.; Niedermann, G. Activation of cellular death programs associated with immunosenescence-like phenotype in TPPII knockout mice (2008), Proc. Natl. Acad. Sci. USA, 105, 5177-5182.
[Tholander 2007] Tholander, F.; Haeggstroem, J.Z. Assay for rapid analysis of the tri-peptidase activity of LTA4 hydrolase (2007), Proteins Struct. Funct. Bioinform., 67, 1113-1118.
[Kazakov 2008] Kazakov, T.; Vondenhoff, G.H.; Datsenko, K.A.; Novikova, M.; Metlitskaya, A.; Wanner, B.L.; Severinov, K. Escherichia coli peptidase A, B, or N can process translation inhibitor microcin C (2008), J. Bacteriol., 190, 2607-2610.
[Bhosale 2010] Bhosale, M.; Pande, S.; Kumar, A.; Kairamkonda, S.; Nandi, D. Characterization of two M17 family members in Escherichia coli, Peptidase A and Peptidase B (2010), Biochem. Biophys. Res. Commun., 395, 76-81.